A KEGG ortholog group

[Functional classification]
  KEGG Orthology (KO) > Brite Hierarchies > Protein families: signaling and cellular processes > G protein-coupled receptors
  G protein-coupled receptors > Rhodopsin family > Chemokine > Chemokine like

Name of this ortholog: G protein-coupled receptor 32
KEGG ortholog K08381
Symbol: GPR32

[Genes in model organisms]
  Homo sapiens (human): GPR32
  Rattus norvegicus (rat): Gpr32

[References]
  Marchese A et al. Cloning genes encoding receptors related to chemoattractant receptors. Genomics 50:281-6 (1998) PMID:9653656
